Organism: Drosophila melanogaster

Steps in order:

Step 1. Formation of the 'destruction complex'
Inputs: SGG + APC + PP2A + DCO + AXN + CKIalpha
Outputs: AXN:APC:PP2A:CKIalpha:DCO:SGG
Takes place in: cytosol
The 'destruction complex' is formed from the large scaffolding proteins Axin (AXN) and APC (APC/APC2). This enables regulating molecules such as the kinases, CKIalpha, DCO, and Shaggy (SGG) and the phosphatase, PP2A to be held together in close proximity where they can regulate the phosphorylation of the scaffolding molecules and cytoplasmic Armadillo (ARM). The protein serine/threonine phosphatase PP2A is made up of the regulatory subunit A, PP2A-29B; the regulatory subunit B, Twins (TWS); and the catalytic subunit C, Microtubule star (MTS).
Where:
  APC = any of APC, APC2
  PP2A = complex of PP2A-29B, MTS, TWS
  AXN:APC:PP2A:CKIalpha:DCO:SGG = complex of SGG, APC, PP2A, DCO, AXN, CKIalpha
References, PMID: 10073940, 8990193, 10457025, 10838083
Follows, from another pathway: Disassembly of the destabilised 'destruction complex'
Followed by: Phosphorylation of AXN and APC
Leads on, in another pathway, to: Phosphorylation of AXN and APC by DCO

Step 2. ARM binds to APC and AXN in the 'destruction complex'
Inputs: ARM + Phospho (3 sites) AXN:Phospho (6 sites) APC:PP2A:CKIalpha:DCO:SGG
Outputs: ARM:Phospho (3 sites) AXN:Phospho (6 sites) APC:PP2A:CKIalpha:DCO:SGG
Takes place in: cytosol
Phosphorylated APC (APC/APC2) and Axin (AXN) are able to bind cytoplasmic Armadillo (ARM) more strongly. This now brings ARM into the 'destruction complex' and within reach of the complexed kinases.
Where:
  Phospho (3 sites) AXN:Phospho (6 sites) APC:PP2A:CKIalpha:DCO:SGG = complex of SGG, Phospho (6 sites) APC, Phospho (3 sites) AXN, PP2A, DCO, CKIalpha
  Phospho (6 sites) APC = any of Phospho (6 sites) APC, Phospho (6 sites) APC2
  Phospho (6 sites) APC2: with 6 x phosphorylated residue
  Phospho (3 sites) AXN: with O-phospho-L-serine at 529, O-phospho-L-threonine at 517, O-phospho-L-serine at 522
  ARM:Phospho (3 sites) AXN:Phospho (6 sites) APC:PP2A:CKIalpha:DCO:SGG = complex of SGG, ARM, Phospho (6 sites) APC, Phospho (3 sites) AXN, PP2A, DCO, CKIalpha
References, PMID: 10073940, 8990193, 10457025
Follows, from another pathway: Phosphorylation of AXN and APC by SGG; Further phosphorylation of APC by SGG; Dissociation of free ubiquitinated and phosphorylated ARM from SLMB and the 'destruction complex'; Inhibition of SGG results in the dephosphorylation of the 'destruction complex' by PP2A and release of ARM
Followed by: Phosphorylation of ARM
Leads on, in another pathway, to: Phosphorylation of ARM by CKIalpha

Genes (sub-pathways included) (10): Apc, Apc2, Axn, CkIalpha, Pp2A-29B, arm, dco, mts, sgg, tws

These steps make up the pathway: Assembly of the 'destruction complex'
Reactome R-DME-209413

Parent pathway: WG ligand not bound to FZ receptors
Contains the pathways:
- Phosphorylation of AXN and APC
- Phosphorylation of ARM

Spatzle (SPZ) dimer binding leads to Toll (TL) receptor homodimerisation and activation.
References, PMID: 15473860, 15041171, 16520547